# NAT1
Organism: Homo sapiens
Identifier: P18440
Protein name: Arylamine N-acetyltransferase 1

Regulation collected from pathway and interaction resources:
AR (Androgen receptor) induces transcription of NAT1 [SIGNOR, TRRUST, DoRothEA confidence D; PMID 17210686]
FOS (Protein c-Fos) induces transcription of NAT1 [DoRothEA-A, HTRI, HTRIdb, PAZAR, DoRothEA confidence A; PMID 12946272]
HSF1 (Heat shock factor protein 1) induces transcription of NAT1 [ARACNe-GTEx, ExTRI, GEREDB, TRRUST, DoRothEA confidence A; PMID 20176657]
JUN (Transcription factor Jun) induces transcription of NAT1 [DoRothEA-A, HTRI, HTRIdb, RegNetwork, TRED, DoRothEA confidence A; PMID 12946272]
NR3C1 (Glucocorticoid receptor) induces transcription of NAT1 [ExTRI, NTNU.Curated; PMID 22644701]
YY1 (Transcriptional repressor protein YY1) induces transcription of NAT1 [HTRI, HTRIdb, DoRothEA confidence D; PMID 12946272]
Small molecules without a cited paper, each acts on NAT1: 2723601 [CancerDrugsDB]
Binding partners, no direction known: NAA10 [HPRD, SPIKE; PMID 12888564]

Intercellular roles and location: intracellular